Organism: Bacillus subtilis 168
Source: SubtiWiki functional category

Genes and their functions:
- aimB (BSU_02060): uptake of threonine and serine
   product: amino acid permease
   reaction: uptake of threonine and serine [PMID 32743959], (symport with H+); uptake of diaminopropionate [PMID 38470260], (symport with H+)
   localization: cell membrane (according to UniProt)
- bcaP (BSU_09460): uptake of branched-chain amino acids, threonine, serine, and asparagine
   product: amino acid transporter
   reaction: high affinity uptake of isoleucine and valine [PMID 25645558], (symport with H+); uptake of threonine [PMID 32743959], (symport with H+); uptake of serine [PMID 32743959], (symport with H+); uptake of asparagine [PMID 38193659], (symport with H+); uptake of diaminopropionic acid [PMID 38470260], (symport with H+)
   localization: cell membrane [PMID 18763711]
- gcvH (BSU_32800): glycine utilization
   product: glycine cleavage system protein H
   reaction: degradation of glycine. gcvH shuttles the methylamine group of glycine from gcvPB to gcvT (according to UniProt); assembly of lipoate, and transfer of the cofactor to pdhC, odhB, acoC, and bkdB
   cofactors: lipoic acid (on Lys-63), lipoylated by lipM [PMID 20882995], can probably be removed by srtN [PMID 28900027]
- gcvPA (BSU_24560): glycine utilization
   product: glycine decarboxylase (subunit 1)
   EC: 1.4.4.2
   reaction: glycine + H+ + N6-lipoyl-L-lysyl-[glycine-cleavage complex H protein] => (R)-N6-(S8-aminomethyldihydrolipoyl)-L-lysyl-[glycine-cleavage complex H protein] + CO2 (according to UniProt)
- gcvPB (BSU_24550): glycine utilization
   product: glycine decarboxylase (subunit 2)
   EC: 1.4.4.2
   reaction: glycine + H+ + N6-lipoyl-L-lysyl-[glycine-cleavage complex H protein] => (R)-N6-(S8-aminomethyldihydrolipoyl)-L-lysyl-[glycine-cleavage complex H protein] + CO2 (according to UniProt)
   cofactors: pyridoxal phosphate (according to UniProt)
   localization: cytoplasm (according to UniProt)
- gcvT (BSU_24570): glycine utilization
   product: aminomethyltransferase (glycine cleavage system protein T)
   EC: 2.1.2.10
   reaction: (6S)-5,6,7,8-tetrahydrofolate + (R)-N6-(S8-aminomethyldihydrolipoyl)-L-lysyl-[protein] => (6R)-5,10-methylene-5,6,7,8-tetrahydrofolate + (R)-N6-dihydrolipoyl-L-lysyl-[protein] + NH4+ (according to UniProt)
   cofactors: tetrahydrofolate
- kbl (BSU_17000): threonine utilization
   product: 2-amino-3-ketobutyrate CoA ligase
   EC: 2.3.1.29
   reaction: H+ + L-alanine + pimeloyl-[ACP] => 8-amino-7-oxononanoate + CO2 + holo-[ACP] (according to UniProt)
   cofactors: PLP (according to UniProt)
- tdh (BSU_16990): threonine utilization
   product: L-threonine dehydrogenase
   EC: 1.1.1.103
   reaction: L-threonine + NAD+ => (2S)-2-amino-3-oxobutanoate + H+ + NADH (according to UniProt)
   cofactors: NAD+ (according to UniProt)
   localization: cytoplasm (according to Swiss-Prot)

This is the category Utilization of threonine/ glycine

Parent categories: Metabolism > Amino acid/ nitrogen metabolism > Utilization of amino acids
